Software architecture of the comprehensive software suite
A Comprehensive Software Suite for the Analysis of cDNAs. Kazuharu Arakawa, et al. Genomics Proteomics Bioinformatics. 2005;3(3):179-188. PMC5172547, F1

Software architecture of the comprehensive software suite. The software suite includes tools for the detection of translation initiation and termination signals, statistical analysis of codon usage, comparative study of amino acid composition, comparative modeling of the structures of product proteins, prediction of alternative splice forms, and comparative systems biology by metabolic pathway reconstruction. It therefore covers the levels of nucleotide sequence, codons, mRNA variants, amino acid sequence, protein structure, and metabolic pathway. Rectangular boxes indicate external software and databases used in the package.

Candidate Homo sapiens genes, from OCR of the figure and alias matching: CD48, TRIM47, FLVCR1, CA1
